Pathway figure: A Small Volatile Bacterial Molecule Triggers Mitochondrial Dysfunction in Murine Skeletal Muscle
Paper: A Small Volatile Bacterial Molecule Triggers Mitochondrial Dysfunction in Murine Skeletal Muscle. A. Aria Tzika, et al. PLoS One. 2013;8(9):e74528. PMC3787027, F7

Caption: 2-AA triggers mitochondrial dysfunction via the down-regulation of peroxisome proliferative activated receptor, gamma, coactivator (PGC)-1β, peroxisome proliferator activated receptor (PPAR)-γ, sirtuin (Sirt)-1, the insulin signaling pathway, overall energy metabolism, and increased lipid accumulation.
